Pathway figure: Cartoon showing the pathway of cardiac fibrosis inhibited by E2/ERB
Paper: Estrogen Receptor-β Prevents Cardiac Fibrosis. Ali Pedram, et al. Mol Endocrinol. 2010 Nov;24(11):2152-2165. PMC2958752, Figure 6
Possible Homo sapiens genes, matched automatically to the figure's text: SMAD9, PRKAR2B, MAPK8, PRKACB, SMAD7, SMAD4, PRKAR2A, SMAD2, PRKACA, PRKAR1B, SMAD3, PRKACG, SMAD6, SMAD5, PRKAR1A, ACTA2, ACTC1, ACTA1, EDN1, ESR2, SMAD1, ACTG1, ACTG2, ACTB

Caption: Cartoon showing the pathway of cardiac fibrosis inhibited by E2/ERβ. ET-1 and AngII stimulate TGFβ1 production in fibroblasts, inducing myofibroblast formation, SMAD phosphorylation via JNK activation, and SMAD trafficking to the nucleus. Nuclear SMAD is required for collagen gene up-regulation and enhanced protein production as well as other vital protein(s) production, leading to fibrosis. E2/ERβ inhibits these events via cAMP/PKA signaling to block ET-1- and AngII-induced myofibroblast formation and JNK activation by TGFβ1.
